Pathway figure: PI3KD Inhibitors as Immunomodulatory Agents for the Treatment of Lymphoma Patients
Paper: PI3Kδ Inhibitors as Immunomodulatory Agents for the Treatment of Lymphoma Patients. Chiara Tarantelli, et al. Cancers (Basel). 2021 Nov;13(21):5535. PMC8582887, F2
Text mining of the figure suggests these Homo sapiens genes: RPS6, BACH2, FOXO1, IFNG, PTEN, FOXP3, SELL, CCR7
Text mining of the figure suggests these Mus musculus genes: Rps6, Bach2, Foxo1, Ifng, Pten, Foxp3, Sell, Ccr7

Caption: PI3K pathway in Tregs regulating anti-cancer immunity. Activated AKT pathway through PI3Kδ signaling, the dominant isoform in Tregs, leads to the phosphorylation of the BACH2 and FOXO1 transcription factors and in this form they are sequestrated in the cytoplasm. BACH2 and FOXO1 are regulators of genes involved in Treg differentiation and function, such as FOXP3, L-selectin (SELL), CCR7 and IFNγ. PI3Kδ inhibition suppress Tregs functionality; they are not able to suppress any more anti-tumor responses. Proteins belonging to downstream TCR signaling are also regulated by PI3Kδ, as pS6 phosphorylation and GSK-3β activation, controlling proliferation, survival pathway and downstream degradation of the antiapoptotic protein Mcl-1.
